iSSON_1240: Intracellular source/sink
Organism: Shigella sonnei Ss046
1 reaction.

Boundary reactions, cytosol, both ways: 5,6,7,8-Tetrahydrofolate.